menth-8-ene-1,2-diol:NAD+ oxidoreductase
KEGG reaction R08919

[Equation]
p-Menth-8-ene-1,2-diol + NAD+ <=> 1-Hydroxy-p-menth-8-en-2-one + NADH + H+

[Compounds]
- NAD+ (C00003, C21H28N7O14P2)
- NADH (C00004, C21H29N7O14P2)
- H+ (C00080, H)
- 1-Hydroxy-p-menth-8-en-2-one (C18019, C10H16O2)
- p-Menth-8-ene-1,2-diol (C18020, C10H18O2)

[Substrate-product pairs]
- NAD+ / NADH (RC00001)
- 1-Hydroxy-p-menth-8-en-2-one / p-Menth-8-ene-1,2-diol (RC00127)

[Enzymes]
- limonene-1,2-diol dehydrogenase (EC 1.1.1.297)
